Kirromycin biosynthetic gene cluster (DoBISCUIT) (part 1 of 2)

Organism: Streptomyces collinus; strain Tü365

Genes, in cluster order
- Kirro_00010 (Kirro_00010, AM746336 1172-3, -): 
- Kirro_00020 (Kirro_00020, AM746336 2030-1188, -): 
- Kirro_00030 (Kirro_00030, AM746336 2887-2246, -): ; EC 2.7.1.48
- Kirro_00040 (Kirro_00040, AM746336 3495-5123, +): 
- Kirro_00050 (Kirro_00050, AM746336 5488-6513, +): 
- Kirro_00060 (Kirro_00060, AM746336 6793-7845, +): 
- Kirro_00070 (Kirro_00070, AM746336 7934-8908, +): ; EC 1.6.5.5
- Kirro_00080 (Kirro_00080, AM746336 8964-9887, +): ; EC 1.14.11.17
- Kirro_00090 (Kirro_00090, AM746336 9930-11348, +): 
- Kirro_00100 (Kirro_00100, AM746336 12039-11620, -): 
- Kirro_00110 (Kirro_00110, AM746336 12143-12994, +): 
- Kirro_00120 (Kirro_00120, AM746336 14311-13163, -): 
- Kirro_00130 (Kirro_00130, AM746336 14631-16265, +): 
- Kirro_00140 (Kirro_00140, AM746336 16407-17144, +): 
- Kirro_00150 (Kirro_00150, AM746336 18506-19639, +): 
- Kirro_00160 (Kirro_00160, AM746336 19636-20838, +): 
- Kirro_00170 (Kirro_00170, AM746336 21699-20932, -): 
- Kirro_00180 (Kirro_00180, AM746336 21765-22031, +): 
- Kirro_00190 (Kirro_00190, AM746336 22592-22050, -): 
- Kirro_00200 (AM746336 22893-23399, +): hypothetical protein. 5.4 hypothetical protein
  PMID 18291322: Molecular analysis of the kirromycin biosynthetic gene cluster revealed beta-alanine as precursor of the pyridone moiety. (Chem Biol. , 2008) Curator's comment: kirromycin生合成gene clusterの報告。 論文中ではorf(-1)としている。 orf(-1)欠損株作製。 kirromycin生産に影響しないことから、kirromycin生産に関与しないと考察している。 また、orf(-1)の上流のorfも二次代謝産物生合成遺伝子とは相同性を示さないためこのORFが境界と示唆している。
- kirP (Kirro_00210, AM746336 24631-23876, -): phosphopantetheinyl transferase. 1.4 Other; EC 2.7.8.-
  PMID 18291322: Molecular analysis of the kirromycin biosynthetic gene cluster revealed beta-alanine as precursor of the pyridone moiety. (Chem Biol. , 2008) PMID 21401713: The phosphopantetheinyl transferase KirP activates the ACP and PCP domains of the kirromycin NRPS/PKS of Streptomyces collinus Tu 365. (FEMS Microbiol Lett. , 2011) Curator's comment: [PMID: 18291322] kirromycin生合成gene clusterの報告。 相同性より機能付けをしている。 [PMID:21401713] KirPの機能解析論文。 kirP不活性株の解析からKirPはkirromycin生合成に関与していると示唆されたが、同時にゲノムに存在する別のPPTaseにより弱いが相補できることも示された。 in vitroでphosphopantetheinylation assayを見ている。 kirromycin PKS/NRPSのacyl carrier protein とpetidyl carrier domainsの両方に対して活性を示した。 KirPの天然基質であるCoAに加えて、アポ体形成のためのcarrier proteinへacyl-phosphopantetheinyl基をtransferすることを確認した。 motif P3の保存配列FSxKESLxK と系統解析から、Sfp-type PPTasesのF/KES subfamilyに属すると示された。
- kirAI (Kirro_00220, AM746336 25016-30997, +): polyketide synthase. 1.1 PKS
  note: trans-AT polyketide synthase architecture
  modules and substrates: 0; 1; 2
  domain order (lower case is inactive): ACP - KS - KR - ACP - KS
  PMID 18291322: Molecular analysis of the kirromycin biosynthetic gene cluster revealed beta-alanine as precursor of the pyridone moiety. (Chem Biol. , 2008) Curator's comment: kirromycin生合成gene clusterの報告。 kirAI : Trans-AT type PKS LM(XL, ACP) module1(KS, X1, KR, ACP) module2(KS) LMは、N末端に既知タンパク質,conserved protein motif, a typical ACP domainに相同性を示さない320aa-spanning domain(XL)を持つ。 module1は、typical DH domainを含んでいない代わりに、X1と名付けたdomainが存在する。このX1 domainは相同性を示す配列の機能から、新規のDH domainのprototypeでcis-二重結合を触媒するかもしれないと予測している。 module2は、このORF kirro_00220(KS)とkirro_00230(DH, ACP, KR)にfragment化している。
- kirAII (Kirro_00230, AM746336 31022-44176, +): polyketide synthase. 1.1 PKS
  note: trans-AT polyketide synthase architecture
  modules and substrates: 2; 3; 4; 5
  domain order (lower case is inactive): DH - ACP - KR - KS - KR - MT - ACP - KS - KR - ACP - KS - ACP
  PMID 18291322: Molecular analysis of the kirromycin biosynthetic gene cluster revealed beta-alanine as precursor of the pyridone moiety. (Chem Biol. , 2008) PMID 23083014: Poly specific trans-acyltransferase machinery revealed via engineered acyl-CoA synthetases. (ACS Chem Biol. , 2013) PMID 24726832: Reprogramming acyl carrier protein interactions of an Acyl-CoA promiscuous trans-acyltransferase. (Chem Biol. , 2014) PMID 24871074: Comparative analysis of the substrate specificity of trans- versus cis-acyltransferases of assembly line polyketide synthases. (Biochemistry. , 2014) Curator's comment: [PMID: 18291322](2008) kirromycin生合成gene clusterの報告。 kirAII : Trans-AT type PKS module2(DH, ACP, KR) module3(KS, KR, MT, ACP) module4(KS, KR, ACP) module5(KS, ACP) module2は、kirro_00220(KS)とこのORF kirro_00230(DH, ACP, KR)にfragment化している。 module3とmodule8(kirro_00250, kirAIV)のMT domainが、C-32の2つのメチル基とC-21,C-19のメチル基をpropionateではなくS-adenosyl-methionineから誘導していると考察している。 --- [PMID: 23083014](2013) [PMID: 24726832](2014) [PMID: 24871074](2014) KirCII trans-ATの調査のため、ACP5(PMID: 24871074ではACP4も)をE. coli発現、精製したタンパクとして得て利用している。 module 5だけはKirCII trans-ATによりethylmalonyl-CoAを取り込み、他のATなしmodulesはkirCI trans-ATによりmalonyl-CoAを取り込む。
- kirAIII (Kirro_00240, AM746336 44173-48825, +): non-ribosomal peptide synthetase/polyketide synthase. 1.3 PKS/NRPS hybrid
  modules and substrates: 6 glycine; 7
  domain order (lower case is inactive): C - A - PCP - KS
  PMID 18291322: Molecular analysis of the kirromycin biosynthetic gene cluster revealed beta-alanine as precursor of the pyridone moiety. (Chem Biol. , 2008) Curator's comment: kirromycin生合成gene clusterの報告。 kirAIII : Hybrid NRPS/PKS module6(C, A, PCP) module7(KS) module7は、このORF kirro_00240(KS)とkirro_00250(DH, KR, ACP)にfragment化している。
- kirAIV (Kirro_00250, AM746336 48825-68021, +): polyketide synthase. 1.1 PKS
  note: trans-AT polyketide synthase architecture
  modules and substrates: 7; 8; 9; 10; 11; 12
  domain order (lower case is inactive): DH - KR - ACP - KS - DH - KR - MT - ACP - KS - ACP - KS - KR - ACP - KS - KR - ACP - KS
  PMID 18291322: Molecular analysis of the kirromycin biosynthetic gene cluster revealed beta-alanine as precursor of the pyridone moiety. (Chem Biol. , 2008) Curator's comment: kirromycin生合成gene clusterの報告。 kirAIV : Trans-AT type PKS module7(DH, KR, ACP) module8(KS, DH, KR, MT, ACP) module9(KS, ACP) module10(KS, KR, ACP) module11(KS, KR, ACP) module12(KS) module7は、kirro_00240(KS)とこのORF kirro_00250(DH, KR, ACP)にfragment化している。 module8(このORF)とmodule3(kirro_00230, kirAII)のMT domainでC-32の2つのメチル基とC-21,C-19のメチル基をpropionateではなく、S-adenosyl-methionineから誘導していると考察している。 module9はC-17/C-19でのacetate unitの取り込みに関与すると示唆している。 metyltransferase domainはこのmoduleにはないが、kirromycin分子はC-19に一致するところでメチル化されている。 このクラスターにはC-methyltransferaseに相同性を示す他の酵素もない。したがって、このメチル化はmodule8のmethyltransferase domainにより触媒されるか、あるいは、kirromycin生合成遺伝子クラスターにエンコードされていないmethyltransferaseにより行われているという仮説を提案している。 module12は、このORF kirro_00250(KS)とKirro_00260(DH, ACP, KR)にfragment化している。
- kirAV (Kirro_00260, AM746336 68042-74902, +): polyketide synthase. 1.1 PKS
  note: trans-AT polyketide synthase architecture
  modules and substrates: 12; 13
  domain order (lower case is inactive): DH - ACP - KR - KS - DH - KR - ACP
  PMID 18291322: Molecular analysis of the kirromycin biosynthetic gene cluster revealed beta-alanine as precursor of the pyridone moiety. (Chem Biol. , 2008) Curator's comment: kirromycin生合成gene clusterの報告。 kirAV : Trans-AT type PKS module12(DH, ACP, KR) module13(KS, DH, KR, ACP) module12は、kirro_00250(KS)とこのORF Kirro_00260(DH, ACP, KR)にfragment化している。
- kirAVI (Kirro_00270, AM746336 74899-83595, +): polyketide synthase. 1.1 PKS
  note: cis-AT polyketide synthase architecture
  modules and substrates: 14 methylmalonyl-CoA; 15 malonyl-CoA; not conserved HAFHS(H->T)
  domain order (lower case is inactive): KS - AT - DH - KR - ACP - KS - AT - ACP
  PMID 18291322: Molecular analysis of the kirromycin biosynthetic gene cluster revealed beta-alanine as precursor of the pyridone moiety. (Chem Biol. , 2008) Curator's comment: kirromycin生合成gene clusterの報告。 kirAVI : Cis-AT type PKS module 14 (KS, AT, DH, KR, ACP) module 15 (KS, AT, ACP) kirAVI欠損株作製。 kirromycin生産が見られなかったことから、kirromycin生産に関与すると示唆している。 Kirromycin生合成遺伝子クラスタ-の他のmoduleではAT domainが欠損しているが、KirAVIはclassical cis-AT-type organizationを保存している。 KirAVIは、kirromycin precursorにmethylmalonyl-CoAとmalonyl-CoAの伸長ユニットを付着させ、pyridone moietyの形成の一部を担うと予測している。
- kirHI (Kirro_00280, AM746336 83835-84683, +): cyclase. pyridone moiety; 3.4 other modification
  PMID 18291322: Molecular analysis of the kirromycin biosynthetic gene cluster revealed beta-alanine as precursor of the pyridone moiety. (Chem Biol. , 2008) PMID 25621700: Discovery of a new family of Dieckmann cyclases essential to tetramic acid and pyridone-based natural products biosynthesis. (Org Lett. , 2015) Curator's comment: [PMID: 18291322](2008) kirromycin生合成gene clusterの報告。 KirHI-KirHVIの6 genesは、unknown function proteinと相同性を示す。 kirromycin生合成におけるこれらの機能はわかっていない。 --- [PMID: 25621700](2015) 遺伝子不活化と相補、合成類似物とのin vitro生化学アッセイ、点変異、系統樹解析から、TrdC, SlgL, LipX2, KirHI, FacHI が二次代謝の際にテトラミン酸とピリドンの部分の骨格形成を触媒するDieckmann cyclasesの新規familyであると導いている。主に実験に使用されているのはTrdCである。 クローニングしたKirHI を用いて合成類似物とのin vitro生化学アッセイをしている。 Related Reference ACC F1DI35 PmId PMID 25621700: Discovery of a new family of Dieckmann cyclases essential to tetramic acid and pyridone-based natural products biosynthesis. (Org Lett. , 2015) Curator's comment: BLAST id45% Streptomyces sp. SCSIO1666 TrdC 遺伝子不活化と相補、合成類似物とのin vitro生化学アッセイ、点変異、系統樹解析から、TrdC, SlgL, LipX2, KirHI, FacHI が二次代謝の際にテトラミン酸とピリドンの部分の骨格形成を触媒するDieckmann cyclasesの新規familyであると導いている。 主に実験に使用されているTrdCのentry。
- kirB (Kirro_00290, AM746336 84680-87781, +): non-ribosomal peptide synthetase. beta-alanine; 1.2 NRPS
  modules and substrates: 16 beta-alanine
  domain order (lower case is inactive): C - A - PCP
  PMID 18291322: Molecular analysis of the kirromycin biosynthetic gene cluster revealed beta-alanine as precursor of the pyridone moiety. (Chem Biol. , 2008) Curator's comment: kirromycin生合成gene clusterの報告。 kirB : Nonribosomal peptide synthase module16(C, A, PCP) KirBは、ポリケチド鎖合成の最終段階としてbeta-alanineとkirromycin precursorの縮合反応を触媒すると示唆した。 kirromycin生合成クラスターには、kirBからポリケチド鎖を切り離すthioesterase domainが存在しない。 著者らは、kirBからの切り離しとピリドン環の環化はC-4の求核攻撃によって行われるかもしれない。それはketo-enol tautomerismにより可能であると推測している。ただし、これらの経路に関与すると考えられるreductases, oxidases or hydrolasesはkirromycin生合成クラスター周辺で見つかっていないため、追加実験が必要だと述べている。
- kirCI (Kirro_00300, AM746336 87805-91041, +): trans-acting acyltransferase. trans AT malonyl-CoA; 1.4 Other
  modules and substrates: 17 malonyl-CoA
  domain order (lower case is inactive): at - AT - er
  PMID 18291322: Molecular analysis of the kirromycin biosynthetic gene cluster revealed beta-alanine as precursor of the pyridone moiety. (Chem Biol. , 2008) PMID 23828654: The AT(2) domain of KirCI loads malonyl extender units to the ACPs of the kirromycin PKS. (Chembiochem. , 2013) Curator's comment: [PMID:18291322] kirromycin生合成gene clusterの報告。 KirCI: Acyltransferase kirromycin生合成クラスター内に、AT motif(IPR014043)を持つのは3ORF。 kirro_00270(KirAVI) :cis AT(PKS) kirro_00300(KirCI) :trans AT    <-this ORF kirro_00340(KirCII) :trans AT 2つのAT domain(KirCI_AT1, KirCI_AT2)とoxidoreductasesに弱い相同性を示すdomainを保存している。 配列解析から、KirCI_AT2はmalonyl-CoA specificity amino acid signatureに完全一致したが、KirCI_AT1は2つのよく保存されたアミノ酸がH91A,R117Qに変換されていた。 また、AT domainの系統樹から、KirCI,KirCII,KirAVIはそれぞれ異なる枝に属していたことから機能が異なると推測されている。 しかし、これらのdomainに関して機能解析実験はされていないため機能は不明なまま。 kirromycin生合成におけるKirCIとKirCIIの特徴的な役割は、調査中との記述あり。 続報がでているが、KirCIIのみの機能解析論文[PMID:21513880(2011)]。 [PMID:23828654] KirCIの機能解析 KirCI,KirCI-AT1,KirCI-AT2の配列を用いた系統解析から、KirCI-AT1はproofreading活性を持つかinactiveである可能性が示唆された。今回はproofreading活性に関しては調査対象外。 kirCI不活性株の解析から、KirCIはkirromycin生合成に必須であることが判明した。 kirCI過剰発現株を作製したが、WTと比較して抗生物質力価は変化があまり見られなかった。 また、精製したKirCIを用い、酵素活性・基質特異性を解析、KirCIはmalonyl-CoA specificでACP-selectivityを強く示す事が明らかとなった。 UMA algorithmにより、AT1とAT2の境界を決定し、それぞれを大腸菌にて発現・精製しAT activity、ACP loading活性を実施。KirCI-AT1はAT活性を検出できなかったが、KirCI-AT2ではmalonyl-CoAとtestしたholo-ACP存在下でAT活性を示し、in vitroでKirCI-AT1,KirCI-AT2それぞれは協調的に働かないことも証明された。 KirCI-AT1の機能は不明のまま。 本論文中では、KirCIのdomain構成
- kirOI (Kirro_00310, AM746336 91056-92255, +): putative cytochrome P450. 3.3 modification reduction
  PMID 18291322: Molecular analysis of the kirromycin biosynthetic gene cluster revealed beta-alanine as precursor of the pyridone moiety. (Chem Biol. , 2008) Curator's comment: kirromycin生合成gene clusterの報告。 KirOI: Cytochrome P450 hydroxylase 相同性より名付けられている。 KirOIとKirOIIが、C-16とC-30のhydroxylationに直接関与するかどうか、あるいは、tetrahydrofuran環の形成に関与するかを検証するためのmutation実験が今後行われると記述有り。 Related Reference ACC A6YRR3 PmId PMID 19376895: Characterization of P450 FcpC, the enzyme responsible for bioconversion of diosgenone to isonuatigenone in Streptomyces virginiae IBL-14. (Appl Environ Microbiol. , 2009) Curator's comment: Streptomyces virginiae Cytochrome P450 monooxygenase 105 cytochrome P450 monooxygenase, FcpCを同定した文献。 FcpCがdiosgenoneのC-25のhydroxylationを担い、isonuatigenoneに変換する機能を持つことがin vitroで示されている。 この論文で同定されたfcpC(1191nt) and fcpD(243nt)遺伝子配列のGenBank accession numberはEF646279であると記載あり。 よってこのentry=FcpCで合っている。
- kirD panD (Kirro_00320, AM746336 92270-92689, +): aspartate 1-decarboxylase aspartate alpha-decarboxylase. beta-alanine; 2.1 modification addition of extender units; EC 4.1.1.11
  PMID 18291322: Molecular analysis of the kirromycin biosynthetic gene cluster revealed beta-alanine as precursor of the pyridone moiety. (Chem Biol. , 2008) PMID 19609288: The kirromycin gene cluster of Streptomyces collinus Tu 365 codes for an aspartate-alpha-decarboxylase, KirD, which is involved in the biosynthesis of the precursor beta-alanine. (J Antibiot (Tokyo). , 2009) Curator's comment: [PMID:18291322] kirromycin生合成gene clusterの報告。 相同性から機能付けがされている。 [PMID:19609288] KirD機能解析の報告。 KirDの機能解析のため、kirD不活性株作製や大腸菌への組換株作製。 KirDはアスパラギン酸のbeta-alanineへの反応を触媒するaspartate-alpha-carboxylaseであることを示した。 Related Reference ACC Q9X4N0 PmId PMID 10103247: Expression of the Corynebacterium glutamicum panD gene encoding L-aspartate-alpha-decarboxylase leads to pantothenate overproduction in Escherichia coli. (Appl Environ Microbiol. , 1999) Curator's comment: Corynebacterium glutamicum Aspartate 1-decarboxylase(PanD) E. coliのpanD mutant株の相補により同定している。また、mutantを作成し活性がない事、beta-alanine要求性を示すことなどをみている。
- kirM (Kirro_00330, AM746336 92721-93677, +): putative methyltransferase. 3.2 modification methylation; EC 2.1.1.-
  PMID 18291322: Molecular analysis of the kirromycin biosynthetic gene cluster revealed beta-alanine as precursor of the pyridone moiety. (Chem Biol. , 2008) Curator's comment: kirromycin生合成gene clusterの報告。 C-20で唯一のO-methyl基が存在することから、KirMはその形成に関与しているかもしれないと予測している。 本ORFは機能解析実験されていない。 Related Reference ACC Q54303 NITE Rapam_00180 PmId PMID 11372782: Deletion of rapQONML from the rapamycin gene cluster of Streptomyces hygroscopicus gives production of the 16-O-desmethyl-27-desmethoxy analog. (J Antibiot (Tokyo). , 2001) PMID 16990929: Rapamycin biosynthesis: Elucidation of gene product function. (Org Biomol Chem. , 2006) Curator's comment: Streptomyces hygroscopicus_methyltransferase(rapM) [PMID: 11372782] rapQONMLのdeletion mutantはpipecolateを添加すると、rapamycinの代わりにanalog 16-O-desmethyl-27-desmethoxyrapamycinを産生した。これは、rapNによってコードされるP450 hydroxylaseがC-27に特異的で、rapQとrapM によってコードされるO-methyltransferasesがC-16 and C-27でのhydroxyl基をメチル化することを示す。 -- [PMID: 16990929] rapKIJMNOQL deletion mutant S.hygroscopicus MG2-10をrapMで相補すると、C-16でのみO-methylationされたpre-rapamycin(PKSから放出された後の最初の中間体。未修飾aglycon.)が得られる。 また、rapMを発現したS.lividans TK24株にpre-rapamycinを与えると、同じ化合物が得られた。 rapKIJMNOQL deletion mutant S.hygroscopicus MG2-10をrapMNOで相補すると、C-27でhydroxylateされ、C-16でmethylateされたpre-rapamycinを蓄積。 よって、RapMはC-16に特異的なO-methylationを担う。